Relations of Homo sapiens LINC00608 in Comparative Toxicogenomics Database, through Pathway Commons

LINC00608 is affected by bisphenol A [PMID 31601247]; cyclosporin A [PMID 27989131]; fulvestrant [PMID 31601247]; propanal [PMID 26079696].